Methomyl
Spodoptera exigua, Comparative Toxicogenomics Database, MeSH D008724

Interactions in context:
- ACHE protein polymorphism results in decreased susceptibility to Methomyl (PMID 11332849)
